OptFlux repository model iAC560: *Ascorbate and aldarate metabolism
Organism: Leishmania major strain Friedlin
1 reaction and 1 gene.

1. ascorbate-dependent peroxidase (ASCBPm), EC 1.11.1.11
   L Ascorbate + H + Hydrogen peroxide <-> Dehydroascorbate + 2 H2O  (mitochondria)
   Genes: LmjF34.0070